Sp6 (MGI:MGI:1932575)
Organism: Mus musculus
Type: Gene Ontology causal activity model

Annotated activities:
- Sp6 has DNA binding [PMID 15820306]
- Sp6 acts causally upstream of or within regulation of transcription by RNA polymerase II [PMID 11087666]
- Sp6 acts causally upstream of or within regulation of odontogenesis [PMID 18156176]
- Sp6 acts causally upstream of or within positive regulation of cell population proliferation [PMID 14551215]
- Sp6 acts causally upstream of or within transcription by RNA polymerase II [PMID 11087666]
Other statements:
- Sp6 (located in nucleus) [PMID 14551215]